response regulator aspartate phosphatase J
KEGG ortholog K06368
Symbol: rapJ
EC: 3.1.-.-

## Functional classification
* KEGG Orthology (KO) > Not Included in Pathway or Brite > Unclassified: metabolism > Enzymes with EC numbers

## Genes in model organisms
* Bacillus subtilis subsp. subtilis 168: rapJ
